MNXR111448: R07865

Reaction: H(+) + (9S)-hydroperoxy-(10E,12Z,15Z)-octadecatrienoate = 9,10-EOT + H2O
Mass and charge balanced.
Compounds:
- H(+) (MNXM1; mnx:PROTON), H, charge 1, SMILES [H+]
- (9S)-hydroperoxy-(10E,12Z,15Z)-octadecatrienoate (MNXM2302; chebi:60962), C18H29O4, charge -1, SMILES CC/C=C\C/C=C\C=C\[C@H](CCCCCCCC(=O)[O-])OO
- 9,10-EOT (MNXM6141; chebi:80445), C18H28O3, charge 0, SMILES CC/C=C\C/C=C\C=C1/OC1CCCCCCCC(=O)O
- H2O (WATER; mnx:WATER), H2O, charge 0, SMILES [H]O[H]
EC numbers: 4.2.1.92 (hydroperoxide dehydratase)

The same reaction in each source database:
- KEGG R07865: 9(S)-HPOT <=> 9,10-EOT + H2O
- MetaCyc RXN-8500: 9(S)-HpOTre => 9,10-epoxy-10,12Z,15Z-octadecatrienoate + H2O
- ModelSEED rxn07655 (R07865): 9(S)-HPOT = H2O + 9,10-EOT
